catechol 2,3-dioxygenase (EC 1.13.11.2): catalytic mechanism

The catecholic dioxygenases catalyse the addition of molecular oxygen and subsequent ring cleavage into catecholic ring structures. Extradiol catecholic dioxygenases add oxygen into bonds other than the intradiol 4,5 bond.
Reference protein: Metapyrocatechase, xylE (P06622) of Pseudomonas putida (Arthrobacter siderocapsulatus)
Reaction: dioxygen (CHEBI:15379) + catechol (CHEBI:18135) => 2-hydroxy-6-oxohexa-2,4-dienoic acid (CHEBI:17236)

Mechanism proposal 1 (rating 3 of 3): Circular dichroism, magnetic circular dichroism and X-ray absorption spectroscopy on the resting enzyme all support the presence of a five-coordinated Fe(II) site with square-pyramidal geometry. Fe is co-ordinated by histidines 153 and 214, and glutamate 265 as well as a water and a hydroxyl. Only the Glu265, Tyr255 and the water molecules - of which there are two bound to the active site Fe(II) - can take an anionic form. This suggests that one of the water ligands is bound as a hydroxide ion to maintain a charge neutral active site [PMID:10368270]. Catechol enters the active site and replaces the water and hydroxyl group around the Fe. The leaving hydroxyl abstracts a proton from one of the catecholic hydroxyl. Oxygen enters the active site and is orientated as a sixth Fe ligand and also parallel to the catechol bond to be broken. Histidine 199 acts as a base and abstracts the proton from the other catecholic hydroxyl. This allows the oxygen to attack the aromatic ring and cleaves it. Addition of water releases the oxygenated product and replaces the Fe ligands.
Step 1. The leaving hydroxide ion deprotonates the catechol, which binds to the Fe(II) centre in a substitution reaction.
Step 2. Iron donates an electron to the oxygen substrate, which becomes a ligand of the iron in a redox reaction.
Step 3. His199 deprotonates the remaining hydroxyl group of the bound catechol, initiating double bond rearrangement that results in a single electron transfer from the catechol to the iron centre
Step 4. The dioxygen iron ligand initiates a nucleophilic attack on the carbon adjacent to the radical formed in the previous step in an addition reaction. The oxygen of the catechol bound to the iron donates one electron to the radical iron-bound oxygen, and another to the carbon radical, forming a carbonyl bond. Double bond rearrangement from the addition results in deprotonation of His199.
Step 5. His199 deprotonates the hydroxide, initiating double bond rearrangement which results in extension of the ring by one atom and cleavage of the peroxo bond in a substitution reaction.
Step 6. The oxo iron-ligand initiated a nucleophilic attack on the carbonyl carbon in a substitution reaction, cleaving the rind and initiating double bond rearrangement that results in the deprotonation of His199.
Step 7. The product deprotonates a water molecule and is displaced from the iron centre by the hydroxide and water in an inferred return step.
Chemical components: bimolecular nucleophilic addition, intermediate terminated, inferred reaction step, native state of enzyme regenerated, bimolecular nucleophilic substitution, overall product formed, electron transfer, radical formation, intermediate formation, redox reaction, decyclisation, coordination to a metal ion, overall reactant used, intramolecular nucleophilic substitution, decoordination from a metal ion, proton transfer, bimolecular homolytic addition, radical termination
References: Mechanistic Diversity in a Metalloenzyme Superfamily† (PMID:11076500); An archetypical extradiol-cleaving catecholic dioxygenase: the crystal structure of catechol 2,3-dioxygenase (metapyrocatechase) from Pseudomonas putida mt-2 (PMID:10368270); The Role of the Conserved Residues His-246, His-199, and Tyr-255 in the Catalysis of Catechol 2,3-Dioxygenase from Pseudomonas stutzeri OX1 (PMID:15347689); doi:10.1039/b100484k

Catalytic residues:
- His153 (His153 in PDB 1mpy chain A, CATH 3.10.180.10): metal ligand
- His199 (His199 in PDB 1mpy chain A, CATH 3.10.180.10): hydrogen bond acceptor, hydrogen bond donor, proton acceptor, proton donor
- His246 (His246 in PDB 1mpy chain A, CATH 3.10.180.10): polar/non-polar interaction, steric role
- Tyr255 (Tyr255 in PDB 1mpy chain A, CATH 3.10.180.10): polar/non-polar interaction, steric role
- His214 (His214 in PDB 1mpy chain A, CATH 3.10.180.10): metal ligand
- Glu265 (Glu265 in PDB 1mpy chain A, CATH 3.10.180.10): metal ligand
